SynGO synapse annotation of Lrfn3
GO-CAM causal activity model. Organism: Rattus norvegicus.
Rationale: Fig.4: "SALM4 cis-interacts with SALMs 2/3/5." Fig.6: "SALM4 inhibits SALM2-dependent excitatory synapse facilitation and SALM3/5-dependent presynaptic differentiation." Fig.7: "SALM4 inhibits the interaction between SALM3/5 and LAR." Literal from abstract: "These results suggest that SALM4 negatively regulates excitatory synapses via cis inhibition of the trans-synaptic SALM3-LAR adhesion.". Experimental description: Dissociated culture is of mouse species: " Overexpressed protein is of rat species: "Full-length untagged rat SALM4 (aa 1-626) expression construct was generated by amplifying the insert from a rat brain cDNA library (BD Bioscience Clontech)"

Annotated activities:
1. activity of Lrfn3 [cell-based assay, confocal microscopy, direct assay, knockout, over expression analysis, patch-clamp recording: PMID 27480238]
   part of: regulation of presynapse assembly (occurs in glutamatergic synapse (part of hippocampal formation)) [PMID 27480238]

Gene products: Lrfn3